MNXR185484: reaction in the MetaNetX namespace

Reaction: acetate (MNXM26) + Flavin (MNXM729101) + androst-4-ene-3,17-dione (MNXM730402) + H2O (WATER) = Reduced flavin (MNXM728242) + 17alpha-hydroxyprogesterone (MNXM730450) + O2 (MNXM735438)
Not balanced or not checked.

The same reaction in each source database:
- ModelSEED rxn44013: O2 + 17alpha-Hydroxyprogesterone + Reduced flavin = H2O + Acetate + 2 H+ + Androstenedione + Flavin
